Regulon: FabT regulon
Organism: Lactobacillus reuteri JCM 1112
Source: RegPrecise 3
Regulator type: Transcription factor
Regulation mode: repressor
Size: 13 genes in 2 operons
Method: comparative genomics reconstruction; positions are relative to the first gene's start codon
Biological process: Fatty acid biosynthesis
Effector: Long-chain acyl-ACP
Regulator family: MarR
Regulator locus tag: LAR_0928
Regulog: FabT - Lactobacillaceae

Regulated operons:
Operon fabT-fabH-acpP-fabD-fabG-fabF-accB-fabZ-accC-accD-accA-fabI
  Site: ATTTTGATAATCAAATT at -58 (score 6.3)
  fabT (LAR_0928): Fatty acid biosynthesis transcriptional regulator FabT, MarR family
  fabH (LAR_0927): 3-oxoacyl-[acyl-carrier-protein] synthase, KASIII (EC 2.3.1.41)
  acpP (LAR_0926): Acyl carrier protein
  fabD (LAR_0925): Malonyl CoA-acyl carrier protein transacylase (EC 2.3.1.39)
  fabG (LAR_0924): 3-oxoacyl-[acyl-carrier protein] reductase (EC 1.1.1.100)
  fabF (LAR_0923): 3-oxoacyl-(acyl-carrier-protein) synthase
  accB (LAR_0922): Biotin carboxyl carrier protein of acetyl-CoA carboxylase (EC 6.4.1.2)
  fabZ (LAR_0921): (3R)-hydroxymyristoyl-[acyl carrier protein] dehydratase (EC 4.2.1.-)
  accC (LAR_0920): Biotin carboxylase of acetyl-CoA carboxylase (EC 6.3.4.14)
  accD (LAR_0919): Acetyl-coenzyme A carboxyl transferase beta chain (EC 6.4.1.2)
  accA (LAR_0918): Acetyl-coenzyme A carboxyl transferase alpha chain (EC 6.4.1.2)
  fabI (LAR_0917): Enoyl-[acyl-carrier-protein] reductase [NADH] (EC 1.3.1.9)
Operon fabA
  Site: AATTTGATCATCGAATA at -59 (score 5.6)
  fabA (LAR_0929): (3R)-hydroxymyristoyl-[acyl carrier protein] dehydratase (EC 4.2.1.-)
